A KEGG ortholog group

## Reactions catalysed
  (2-Aminobenzoyl)acetyl-CoA + H2O <=> (2-Aminobenzoyl)acetate + CoA (R11542)

## Pathways
  Phenazine biosynthesis (map00405)
  Metabolic pathways (map01100)
  Biosynthesis of secondary metabolites (map01110)
  Quorum sensing (map02024)
  Biofilm formation - Pseudomonas aeruginosa (map02025)

## Modules
  PQS (Pseudomonas quinolone signal) biosynthesis, anthranilate (+ octanoyl-CoA) => HHQ => PQS (M01065)

## Functional classification
  Enzymes > 3. Hydrolases > 3.1  Acting on ester bonds > 3.1.2  Thioester hydrolases > 3.1.2.32  this ortholog

This ortholog is 2-aminobenzoylacetyl-CoA thioesterase.
KEGG ortholog K20257
Symbol: pqsE
EC: 3.1.2.32

## Genes in model organisms
  Pseudomonas aeruginosa PAO1: pqsE

## Cross-references
  COG: COG0491

## References
  Farrow JM 3rd et al. PqsE functions independently of PqsR-Pseudomonas quinolone signal and enhances the rhl quorum-sensing system. J Bacteriol 190:7043-51 (2008) doi:10.1128/JB.00753-08
